HOXD1: pathway-derived functional interactions
Reactome functional interaction network. Organism: Homo sapiens.

HOXD1 is acted on by [expression control] CEBPB, GATA2, JUNB, JUND, MAFK, TAL1, YY1.